Protein KES1 (KES1, YPL145C, UniProt P35844); also called Oxysterol-binding protein homolog 4

Organism: Saccharomyces cerevisiae S288C
General function: Involved in cholesterol binding
Specific function: Plays a role in ergosterol synthesis

Gene Ontology:
Process: primary metabolic process; lipid metabolic process; steroid metabolic process; metabolic process

References:
PMID 8017104, PMID 8948103, PMID 9169875, PMID 11238399, PMID 14562106, PMID 18407956